Organisms with evidence: Homo sapiens
Source: MetaCyc
The source copy stores no step order; order and directions below are inferred from shared metabolites.

Steps:
1. menaquinone-4 + a reduced [NADPH-hemoprotein reductase] + oxygen => ω-hydroxymenaquinone-4 + an oxidized [NADPH-hemoprotein reductase] + H2O
   enzyme: cytochrome P450 CYP4F2 [Homo sapiens], encoded by CYP4F2 (P78329)
2. ω-hydroxymenaquinone-4 + a reduced [NADPH-hemoprotein reductase] + oxygen => ω-oxomenaquinone-4 + an oxidized [NADPH-hemoprotein reductase] + 2 H2O
   enzyme: cytochrome P450 CYP4F2 [Homo sapiens], encoded by CYP4F2 (P78329)
3. ω-oxomenaquinone-4 + a reduced [NADPH-hemoprotein reductase] + oxygen => ω-carboxymenaquinone-4 + an oxidized [NADPH-hemoprotein reductase] + H2O + H+
   enzyme: cytochrome P450 CYP4F2 [Homo sapiens], encoded by CYP4F2 (P78329)
4. ω-carboxymenaquinone-4 => D-glucuronosyl-(4E)-4-methyl-6-(3-methyl-1,4-dioxonaphthalen-2-yl)hex-4-enoate
   no enzyme is linked to this step in the database
5. phylloquinone + a reduced [NADPH-hemoprotein reductase] + oxygen => ω-hydroxyphylloquinone + an oxidized [NADPH-hemoprotein reductase] + H2O
   enzyme: cytochrome P450 CYP4F2 [Homo sapiens], encoded by CYP4F2 (P78329)
6. ω-hydroxyphylloquinone + a reduced [NADPH-hemoprotein reductase] + oxygen => ω-oxophylloquinone + an oxidized [NADPH-hemoprotein reductase] + 2 H2O
   enzyme: cytochrome P450 CYP4F2 [Homo sapiens], encoded by CYP4F2 (P78329)
7. ω-oxophylloquinone + a reduced [NADPH-hemoprotein reductase] + oxygen => an oxidized [NADPH-hemoprotein reductase] + H2O + ω-carboxyphylloquinone + H+
   enzyme: cytochrome P450 CYP4F2 [Homo sapiens], encoded by CYP4F2 (P78329)
8. ω-carboxyphylloquinone => D-glucuronosyl-(4E)-4-methyl-6-(3-methyl-1,4-dioxonaphthalen-2-yl)hex-4-enoate
   no enzyme is linked to this step in the database
9. D-glucuronosyl-(4E)-4-methyl-6-(3-methyl-1,4-dioxonaphthalen-2-yl)hex-4-enoate => 2-methyl-4-(3-methyl-1,4-dioxonaphthalen-2-yl)butanoate
   no enzyme is linked to this step in the database
   follows step 4
10. UDP-α-D-glucuronate + 2-methyl-4-(3-methyl-1,4-dioxonaphthalen-2-yl)butanoate => D-glucuronosyl-2-methyl-4-(3-methyl-1,4-dioxonaphthalen-2-yl)butanoate + UDP (EC 2.4.1.-)
   no enzyme is linked to this step in the database
11. UDP-α-D-glucuronate + D-glucuronosyl-(4E)-4-methyl-6-(3-methyl-1,4-dioxonaphthalen-2-yl)hex-4-enoate => D-glucuronosyl-(4E)-4-methyl-6-(3-methyl-1,4-dioxonaphthalen-2-yl)hex-4-enoate + UDP (EC 2.4.1.-)
   no enzyme is linked to this step in the database
   follows step 4, 8

Genes (1): CYP4F2

The pathway described above is: vitamin K degradation

Identifier: PWY-8000
Synonyms: vitamin K degradation,4-menaquinone degradation; phylloquinone degradation
Pathway class: Degradation/Utilization/Assimilation - Other
Expected taxonomic range: Vertebrata
